MNXR159949: Very long O-antigen consisting of 100 repeat units group O:42 to lipopolysaccharide ligase

Reaction: Periplasmic lipopolysaccharide group O:42 with a very long O antigen polysaccharide + undecaprenyl diphosphate = Periplasmic O antigen group O:42 polysaccharide with a very long chain length (100 repeat units) + Core oligosaccharide lipid A
Not balanced or not checked.
Compounds:
- Periplasmic lipopolysaccharide group O:42 with a very long O antigen polysaccharide (MNXM1092131; biggM:LPS42_VL)
- undecaprenyl diphosphate (MNXM1364680; chebi:53042), C55H92O7P2, charge 0, SMILES CC(C)=CCCC(C)=CCCC(C)=CCCC(C)=CCCC(C)=CCCC(C)=CCCC(C)=CCCC(C)=CCCC(C)=CCCC(C)=CCCC(C)=CCOP(=O)(O)OP(=O)(O)O
- Periplasmic O antigen group O:42 polysaccharide with a very long chain length (100 repeat units) (MNXM1092339; biggM:OA42_VL)
- Core oligosaccharide lipid A (MNXM47647; biggM:colipa), C176H307N2O100P4, charge -7, SMILES CCCCCCCCCCCCCC(=O)OC(CCCCCCCCCCC)CC(=O)OC1C(NC(=O)CC(CCCCCCCCCCC)OC(=O)CCCCCCCCCCC)C(OCC2OC(OP(=O)([O-])O)C(NC(=O)CC(O)CCCCCCCCCCC)C(OC(=O)CC(O)CCCCCCCCCCC)C2O)OC(COC2(C(=O)[O-])CC(OC3(C(=O)[O-])CC(OC4(C(=O)[O-])CC(O)C(O)C(C(O)CO)O4)C(OC4OC(C)C(O)C(O)C4O)C(C(O)CO)O3)C(OC3OC(C(O)CO)C(OP(=O)([O-])O)C(OC4OC(C(O)COC5OC(C(O)CO)C(O)C(O)C5O)C(OP(=O)([O-])O)C(OC5OC(COC6OC(CO)C(O)C(O)C6O)C(O)C(OC6OC(CO)C(O)C(O)C6OC6OC(COC7OC(C(O)CO)C(O)C(O)C7O)C(O)C(O)C6O)C5O)C4O)C3O)C(C(O)CO)O2)C1OP(=O)([O-])O

The same reaction in each source database:
- BiGG OA42LVL (Very long O-antigen consisting of 100 repeat units group O:42 to lipopolysaccharide ligase): H+ + Undecaprenyl diphosphate + Periplasmic lipopolysaccharide group O:42 with a very long O antigen polysaccharide = Core oligosaccharide lipid A + Periplasmic O antigen group O:42 polysaccharide with a very long chain length (100 repeat units)
